Curated chemical-gene interactions, Comparative Toxicogenomics Database
Organism: Labeo rohita

Effects on cell and tissue processes:
- [bisphenol A results in increased positive regulation of estrogen biosynthetic process] which results in increased metabolism of the compound, in Brain (PMID 29654925)
- [Estradiol results in increased positive regulation of estrogen biosynthetic process] which results in increased metabolism of the compound, in Brain (PMID 29654925)
- Fulvestrant inhibits the reaction [[bisphenol A results in increased positive regulation of estrogen biosynthetic process] which results in increased metabolism of the compound], in Brain (PMID 29654925)
- Fulvestrant inhibits the reaction [[Estradiol results in increased positive regulation of estrogen biosynthetic process] which results in increased metabolism of the compound], in Brain (PMID 29654925)

Compound: Testosterone (MeSH D013739)
